Left side:
- 1D-myo-inositol 1,3,4-trisphosphate [1D-myo-inositol 1,3,4-trisphosphate(6−)]: CHEBI:58414; formula C6H9O15P3, charge -6; SMILES O=P([O-])([O-])O[C@H]1[C@H](O)[C@@H](O)[C@H](OP(=O)([O-])[O-])[C@@H](OP(=O)([O-])[O-])[C@H]1O
- H2O [water]: CHEBI:15377; formula H2O, charge 0; SMILES O
Right side:
- 1D-myo-inositol 1,3-bisphosphate [1D-myo-inositol 1,3-biphosphate(4−)]: CHEBI:83242; formula C6H10O12P2, charge -4; SMILES O=P([O-])([O-])O[C@@H]1[C@H](O)[C@H](OP(=O)([O-])[O-])[C@@H](O)[C@H](O)[C@H]1O
- phosphate [hydrogenphosphate]: CHEBI:43474; formula HO4P, charge -2; SMILES O=P([O-])([O-])O
Reaction SMILES (left to right): O=P([O-])([O-])O[C@H]1[C@H](O)[C@@H](O)[C@H](OP(=O)([O-])[O-])[C@@H](OP(=O)([O-])[O-])[C@H]1O.[H]O[H]>>O=P([O-])([O-])O[C@@H]1[C@H](O)[C@H](OP(=O)([O-])[O-])[C@@H](O)[C@H](O)[C@H]1O.O=P([O-])([O-])O
Status: approved, chemically balanced.

Enzymes curated in Swiss-Prot (8 proteins, 5 organisms):
- Homo sapiens (Human): INPP4B, Inositol polyphosphate 4-phosphatase type II (O15327; physiological direction left-to-right; experimental; PMID:24070612); INPP4A, Inositol polyphosphate-4-phosphatase type I A (Q96PE3; physiological direction left-to-right; by similarity)
- Rattus norvegicus (Rat): Inpp4a, Inositol polyphosphate-4-phosphatase type I A (Q62784; physiological direction left-to-right; experimental; PMID:7608176); Inpp4b, Type II inositol 3,4-bisphosphate 4-phosphatase (Q9QWG5; experimental; PMID:9295334)
- Macaca fascicularis (Crab-eating macaque) (Cynomolgus monkey): INPP4B, Type II inositol 3,4-bisphosphate 4-phosphatase (Q4R4D7; by similarity)
- Mus musculus (Mouse): Inpp4b, Type II inositol 3,4-bisphosphate 4-phosphatase (Q6P1Y8; by similarity); Inpp4a, Inositol polyphosphate-4-phosphatase type I A (Q9EPW0; physiological direction left-to-right; by similarity)
- Pongo abelii (Sumatran orangutan) (Pongo pygmaeus abelii): INPP4B, Type II inositol 3,4-bisphosphate 4-phosphatase (Q5RA60; by similarity)

Literature: PMID:7608176

These participants make up RHEA:43392: 1D-myo-inositol 1,3,4-trisphosphate + H2O = 1D-myo-inositol 1,3-bisphosphate + phosphate
Gene Ontology function: GO:0017161 inositol-1,3,4-trisphosphate 4-phosphatase activity
Cross-references: Reactome R-HSA-1855180.4; MetaCyc RXN-10959
